EC 1.1.5.9: glucose 1-dehydrogenase (FAD, quinone) (BRENDA) (part 3 of 3)
Reaction: D-glucose + a quinone = D-glucono-1,5-lactone + a quinol

Protein in Aspergillus sp.: studied in [Zafar 2012a, Blanchard 2019, Cohen 2021, Milton 2017]
Natural substrates and products in Aspergillus sp.: D-glucose + a quinone -> D-glucono-1,5-lactone + a quinol [Zafar 2012a]
Substrates and products in Aspergillus sp.: D-glucose + 1,4-naphthoquinone -> D-glucono-1,5-lactone + 1,4-naphthoquinol [Blanchard 2019]; D-glucose + 1,6-pyrenedione -> D-glucono-1,5-lactone + 1,6-pyrenediol (the electro-oxidation of pyrene forms an efficient mediator for the enzyme (FAD-GDH) which surpasses currently used mediators like naphthoquinone in terms of electrocatalytic current densities and stability) [Blanchard 2019]; D-glucose + 1,8-pyrenedione -> D-glucono-1,5-lactone + 1,8-pyrenediol (the electro-oxidation of pyrene forms an efficient mediator for the enzyme (FAD-GDH) which surpasses currently used mediators like naphthoquinone in terms of electrocatalytic current densities and stability) [Blanchard 2019]
Cofactors in Aspergillus sp.: FAD (dependent on) [Zafar 2012a]
Specific activity in Aspergillus sp.: 795 µmol/min/mg (pH and temperature not specified in the publication) [Zafar 2012a]
Source tissue in Aspergillus sp.: commercial preparation [Zafar 2012a]
Post-translational modification in Aspergillus sp.: glycoprotein [Zafar 2012a]
Variants in Aspergillus sp.: the FAD-dependent glucose dehydrogenase is evaluated electrochemically connected to an osmium redox polymer [Os(4,4'-dimethyl-2,2'-bipyridine)2 (PVI)10Cl]+ on graphite electrode for possible use in glucose-based biosensors and biofuel cells, method and sensitivity, overview [Zafar 2012a]
Subunits in Aspergillus sp.: x * 67000, deglycosylated recombinant enzyme, SDS-PAGE [Zafar 2012a]
Molecular weight in Aspergillus sp.: 67000 Da (x * 67000, deglycosylated recombinant enzyme, SDS-PAGE) [Zafar 2012a]; 97000 Da (deglycosylated enzyme, gel filtration) [Zafar 2012a]
Application in Aspergillus sp.: analysis (possible use of the enzyme as amperometric glucose biosensor) [Zafar 2012a]; diagnostics (an oxygen insensitive glucose biosensor is developed which comprises FAD-dependent glucose dehydrogenase, dichlorophenol indophenol or 2,3-dichloro-naphthoquinone as redox mediators and polydopamine as a constraining layer. It shows long term bioelectrocatalytic activity for at least 3 days without any additional coating or treatment. The system shows great reproducibility, as well as an easy fabrication methodology that should allow low-cost manufacturing) [Cohen 2021]; biofuel production (synthesis of a naphthoquinone-functionalized redox polymer that is used to immobilize and electronically communicate with flavin adenine dinucleotide-dependent glucose dehydrogenase, yielding an enzymatic bioanode that is able to deliver large catalytic current densities for glucose oxidation at a relatively low associated potential) [Milton 2017]
Names used in Aspergillus sp.: FAD-dependent glucose dehydrogenase [Zafar 2012a, Blanchard 2019, Cohen 2021]; FADGDH [Zafar 2012a]; flavin adenine dinucleotide-dependent glucose dehydrogenase [Zafar 2012a, Milton 2017]; FAD-GDH [Blanchard 2019, Milton 2017]

Protein in Aspergillus niger: studied in [Müller 1977, Sode 2017]
Substrates and products in Aspergillus niger: D-glucose + 2,6-dichlorophenolindophenol -> D-gluconic acid + reduced 2,6-dichlorophenolindophenol [Müller 1977]; fructose + 2,6-dichlorophenolindophenol -> ? (8% of the activity with D-glucose) [Müller 1977]; D-glucose + 2,6-dichlorophenolindophenol -> D-glucono-1,5-lactone + reduced 2,6-dichlorophenolindophenol [Sode 2017]; D-xylose + 2,6-dichlorophenolindophenol -> D-xylono-1,5-lactone + reduced 2,6-dichlorophenolindophenol (1.8% activity compared to D-glucose) [Sode 2017]; less than 1% activity with maltose, cellobiose, lactose, mannose, fructose, allose, galactose, and sucrose [Sode 2017]
Cofactors in Aspergillus niger: FAD [Sode 2017]
KM in Aspergillus niger: 0.04 mM for 2,6-dichlorophenolindophenol [Müller 1977]; 3.8 mM for D-glucose (at pH 6.5, temperature not specified in the publication) [Sode 2017]; 22 mM for D-xylose (at pH 6.5, temperature not specified in the publication) [Sode 2017]
Source tissue in Aspergillus niger: mycelium [Müller 1977]
Subunits in Aspergillus niger: x * 60000, SDS-PAGE [Sode 2017]
Molecular weight in Aspergillus niger: 60000 Da (x * 60000, SDS-PAGE) [Sode 2017]
pH optimum in Aspergillus niger: 5.6 [Müller 1977]; 6.5 [Müller 1977]
Cloning in Aspergillus niger: expressed in Escherichia coli BL21 (DE3) cells [Sode 2017]
Renaturation in Aspergillus niger: using 0.05 mM FAD,10% (v/v) glycerol,and 20 mM potassium phosphate buffer, pH 6.5 [Sode 2017]
Names used in Aspergillus niger: FAD glucose dehydrogenase [Sode 2017]; GDH [Sode 2017]

Protein in Komagataella pastoris: studied in [Zafar 2012a]
Natural substrates and products in Komagataella pastoris: D-glucose + a quinone -> D-glucono-1,5-lactone + a quinol [Zafar 2012a]
Cofactors in Komagataella pastoris: FAD (dependent on) [Zafar 2012a]
Specific activity in Komagataella pastoris: 836 µmol/min/mg (pH and temperature not specified in the publication) [Zafar 2012a]
Post-translational modification in Komagataella pastoris: glycoprotein [Zafar 2012a]
Variants in Komagataella pastoris: the FAD-dependent glucose dehydrogenase is evaluated electrochemically connected to an osmium redox polymer [Os(4,4'-dimethyl-2,2'-bipyridine)2 (PVI)10Cl]+ on graphite electrode for possible use in glucose-based biosensors and biofuel cells, method and sensitivity, overview [Zafar 2012a]
Molecular weight in Komagataella pastoris: 88000-131000 Da [Zafar 2012a]
Application in Komagataella pastoris: analysis (possible use of the enzyme as amperometric glucose biosensor) [Zafar 2012a]
Names used in Komagataella pastoris: FAD-dependent glucose dehydrogenase [Zafar 2012a]; FADGDH [Zafar 2012a]; flavin adenine dinucleotide-dependent glucose dehydrogenase [Zafar 2012a]

Protein in Thermoascus crustaceus NBRC 9129: A0A1E1GL87 [Ozawa 2017a, Ozawa 2017b]
Substrates and products in Thermoascus crustaceus NBRC 9129: 2-deoxy-D-glucose + 2,6-dichlorophenolindophenol -> 2-deoxy-D-glucono-1,5-lactone + reduced 2,6-dichlorophenolindophenol (60.1% activity compared to D-glucose) [Ozawa 2017a]; D-glucose + 2,6-dichlorophenolindophenol -> D-glucono-1,5-lactone + reduced 2,6-dichlorophenolindophenol (high substrate specificity for D-glucose) [Ozawa 2017a]; D-xylose + 2,6-dichlorophenolindophenol -> D-xylono-1,5-lactone + reduced 2,6-dichlorophenolindophenol (27.6% activity compared to D-glucose) [Ozawa 2017a]; maltotriose + 2,6-dichlorophenolindophenol -> maltotriono-1,5-lactone + reduced 2,6-dichlorophenolindophenol (6.8% activity compared to D-glucose) [Ozawa 2017a]; no activity in the presence of maltose, D-arabinose, D-fructose, D-galactose, maltotetraose, D-mannitol, D-mannose, D-raffinose, D-sorbitol, sucrose, and D-trehalose [Ozawa 2017a]; D-glucose + 2,6-dichlorophenolindophenol -> D-glucono-1,5-lactone + reduced 2,6-dichlorophenolindophenol [Ozawa 2017b]; no substrate: maltose [Ozawa 2017b]

Protein in Manduca sexta: studied in [Cox-Foster 1994, Lovallo 1999]
Natural substrates and products in Manduca sexta: enzyme participates in strengthening the encapsulation and in killing reaction, via reaction with quinones generated by phenolidase and subsequent production of free radicals [Cox-Foster 1994]; enzyme participates in the immune reaction by donating electrons during regeneration of its cofactor FAD. The enzyme is required for the generation of reactive oxygen species by hemocytes at the encapsulation site. The enzyme activity increases immediately at post-oviposition and post-injection of purified polyDNA viruses [Lovallo 1999]
Substrates and products in Manduca sexta: D-glucose + 2,6-dichlorophenolindophenol -> D-gluconic acid + reduced 2,6-dichlorophenolindophenol [Lovallo 1999]
Cofactors in Manduca sexta: FAD (flavoenzyme) [Cox-Foster 1994, Lovallo 1999]
Source tissue in Manduca sexta: larva (encapsulation tissue) [Cox-Foster 1994]
Application in Manduca sexta: medicine (use of the enzyme as an indicator of cellular immune response activation) [Cox-Foster 1994]

Protein in Bacteria: SM4, moderate thermophilic [Yamazaki 1999a]
Substrates and products in Bacteria: D-glucose + 2,6-dichlorophenolindophenol -> D-gluconic acid + reduced 2,6-dichlorophenolindophenol [Yamazaki 1999a]
Temperature optimum in Bacteria: 45 °C (and a second lower optimum at 75°C, native enzyme) [Yamazaki 1999a]; 65 °C (glucose dehydrogenase cross-linked with glutaraldehyde) [Yamazaki 1999a]
Temperature range in Bacteria: 30-60 °C (30°C: about 45% of maximal activity, 60°C: about 25% of maximal activity, native enzyme) [Yamazaki 1999a]; 40-80 °C (40°C: about 45% of maximal activity, 80°C: about 45% of maximal activity, glucose dehydrogenase cross-linked with glutaraldehyde) [Yamazaki 1999a]
Thermal stability in Bacteria: 65 °C (half-life of native enzyme: 2.5 min, half life of enzyme cross-linked to glutaraldehyde: 72 min) [Yamazaki 1999a]

Protein in Colletotrichum gloeosporioides DSM 62728: anamorph Colletotrichum gloeosporoides [Sygmund 2011b]
Natural substrates and products in Colletotrichum gloeosporioides DSM 62728: D-glucose + a quinone -> D-glucono-1,5-lactone + a quinol [Sygmund 2011b]
Substrates and products in Colletotrichum gloeosporioides DSM 62728: D-glucose + 1,4-benzoquinone -> D-glucono-1,5-lactone + 1,4-benzoquinol [Sygmund 2011b]; D-glucose + ferricenium hexafluorophosphate -> D-glucono-1,5-lactone + ferrocenium hexafluorophosphate [Sygmund 2011b]; D-glucose + ferricyanide -> D-glucono-1,5-lactone + ferrocyanide [Sygmund 2011b]; suitable electron acceptors are quinones, phenoxy radicals, 2,6-dichloroindophenol, ferricyanide and ferrocenium hexafluorophosphate. Reduction of quinones and phenoxy radicals by extracellular enzyme, overview [Sygmund 2011b]

Protein in Rasamsonia emersonii NBRC 31232: A0A1E1GL61 [Ozawa 2017a]
Substrates and products in Rasamsonia emersonii NBRC 31232: 2-deoxy-D-glucose + 2,6-dichlorophenolindophenol -> 2-deoxy-D-glucono-1,5-lactone + reduced 2,6-dichlorophenolindophenol (11.5% activity compared to D-glucose) [Ozawa 2017a]; D-glucose + 2,6-dichlorophenolindophenol -> D-glucono-1,5-lactone + reduced 2,6-dichlorophenolindophenol (high substrate specificity for D-glucose) [Ozawa 2017a]; D-xylose + 2,6-dichloroindophenol -> D-xylono-1,5-lactone + 2,6-dichlorophenolindophenol (24.8% activity compared to D-glucose) [Ozawa 2017a]; maltotriose + 2,6-dichlorophenolindophenol -> maltotriono-1,5-lactone + reduced 2,6-dichlorophenolindophenol (3.4% activity compared to D-glucose) [Ozawa 2017a]; no activity in the presence of maltose, D-arabinose, D-fructose, D-galactose, maltotetraose, D-mannitol, D-mannose, D-raffinose, D-sorbitol, sucrose, and D-trehalose [Ozawa 2017a]

Protein in Thermoascus aurantiacus NBRC 6766 / Thermoascus aurantiacus NBRC 9748: studied in [Iwasa 2016]
Substrates and products in Thermoascus aurantiacus NBRC 6766 / Thermoascus aurantiacus NBRC 9748: 2-deoxy-D-glucose + 2,6-dichlorophenolindophenol -> 2-deoxy-D-glucono-1,5-lactone + reduced 2,6-dichlorophenolindophenol (about 11% activity compared to D-glucose) [Iwasa 2016]; 2-deoxy-D-glucose + 2,6-dichlorophenolindophenol -> 2-deoxy-D-glucono-1,5-lactone + reduced 2,6-dichlorophenolindophenol (about 8.4% activity compared to D-glucose) [Iwasa 2016]; D-glucose + 2,6-dichlorophenolindophenol -> D-glucono-1,5-lactone + reduced 2,6-dichlorophenolindophenol (100% activity) [Iwasa 2016]; D-xylose + 2,6-dichlorophenolindophenol -> D-xylono-1,5-lactone + reduced 2,6-dichlorophenolindophenol (about 50% activity compared to D-glucose) [Iwasa 2016]; no activity with D-arabinose, D-cellobiose, D-fructose, D-galactose, lactitol, maltitol, D-mannitol, D-mannose, D-sorbitol, sucrose, and D-trehalose [Iwasa 2016]

Protein in Mucor circinelloides NISL0103: studied in [Satake 2015]
Substrates and products in Mucor circinelloides NISL0103: D-galactose + 2,6-dichlorophenolindophenol -> D-galactono-1,5-lactone + reduced 2,6-dichlorophenolindophenol (0.44% activity compared to D-glucose) [Satake 2015]; D-glucose + 2,6-dichlorophenolindophenol -> D-glucono-1,5-lactone + reduced 2,6-dichlorophenolindophenol (the enzyme has high specificity toward D-glucose) [Satake 2015]; D-xylose + 2,6-dichlorophenolindophenol -> D-xylono-1,5-lactone + reduced 2,6-dichlorophenolindophenol (1.53% activity compared to D-glucose) [Satake 2015]; maltose + 2,6-dichlorophenol indophenol -> maltono-1,5-lactone + reduced 2,6-dichlorophenolindophenol (1.09% activity compared to D-glucose) [Satake 2015]; no activity with sucrose [Satake 2015]

Protein in Aspergillus terreus NIH2624: Q0CDD9 [Yang 2014]
Substrates and products in Aspergillus terreus NIH2624: D-galactose + 2,6-dichlorophenolindophenol -> D-galactono-1,5-lactone + reduced 2,6-dichlorophenolindophenol (2.2% activity compared to D-glucose) [Yang 2014]; D-glucose + 2,6-dichlorophenolindophenol -> D-glucono-1,5-lactone + reduced 2,6-dichlorophenolindophenol [Yang 2014]; D-lactose + 2,6-dichlorophenolindophenol -> D-lactono-1,5-lactone + reduced 2,6-dichlorophenolindophenol (0.6% activity compared to D-glucose) [Yang 2014]; D-xylose + 2,6-dichlorophenolindophenol -> D-xylono-1,5-lactone + reduced 2,6-dichlorophenolindophenol (7.4% activity compared to D-glucose) [Yang 2014]; no activity with D-fructose, S-sorbitol, and D-sucrose [Yang 2014]

Protein in Acinetobacter baumannii: studied in [Hauge 1964]
Substrates and products in Acinetobacter baumannii: D-glucose + 2,6-dichlorophenolindophenol <=> D-glucono-1,5-lactone + reduced 2,6-dichlorophenolindophenol [Hauge 1964]
Cofactors in Acinetobacter baumannii: properties of the prosthetic group [Hauge 1964]
kcat in Acinetobacter baumannii: 5330 s-1 for D-glucose [Hauge 1964]
Molecular weight in Acinetobacter baumannii: 86000 Da (calculation from titration of the prosthetic group with glucose) [Hauge 1964]

Protein in Burkholderia cepacia SM4: studied in [Yamaoka 2004, Okuda-Shimazaki 2008]
Substrates and products in Burkholderia cepacia SM4: D-glucose + 2,6-dichlorophenolindophenol -> D-glucono-1,5-lactone + reduced 2,6-dichlorophenolindophenol [Yamaoka 2004]; D-glucose + phenazine methosulfate -> D-glucono-1,5-lactone + reduced phenazine methosulfate [Yamaoka 2004]

Protein in Aspergillus flavus ATCC 200026: F9C07_464 (B8MX95) [Yoshida 2015]
Substrates and products in Aspergillus flavus ATCC 200026: D-glucose + 2,6-dichlorophenolindophenol -> D-glucono-1,5-lactone + reduced 2,6-dichlorophenolindophenol [Yoshida 2015]

References:
[Müller 1977] Müller, H.M. Gluconic acid forming enzymes in Aspergillus niger (1977), Zentralbl. Bakteriol. Parasitenkd. Infektionskr. Hyg., 132, 14-24.
[Hauge 1964] Hauge, J.G. Glucose dehydrogenase of Bacterium anitratum: an enzyme with a novel prosthetic group (1964), J. Biol. Chem., 239, 3630-3639.
[Cox-Foster 1994] Cox-Foster, D.L.; Stehr, J.E. Induction of localization of FAD-glucose dehydrogenase (GLD) during encapsulation of abiotic implants in Manduca sexta larvae (1994), J. Insect Physiol., 40, 235-249.
[Lovallo 1999] Lovallo, N.; Cox-Foster, D.L. Alteration in FAD-glucose dehydrogenase activity and hemocyte behavior contribute to initial disruption of Manduca sexta immune response to Cotesia congregata parasitoids (1999), J. Insect Physiol., 45, 1037-1048.
[Yamazaki 1999a] Yamazaki, T.; Tsugawa, W.; Sode, K. Increased thermal stability of glucose dehydrogenase by cross-linking chemical modification (1999), Biotechnol. Lett., 21, 199-202.
[Yamaoka 2004] Yamaoka, H.; Ferri, S.; Fujikawa, M.; Sode, K. Essential role of the small subunit of thermostable glucose dehydrogenase from Burkholderia cepacia (2004), Biotechnol. Lett., 26, 1757-1761.
[Okuda-Shimazaki 2008] Okuda-Shimazaki, J.; Kakehi, N.; Yamazaki, T.; Tomiyama, M.; Sode, K. Biofuel cell system employing thermostable glucose dehydrogenase (2008), Biotechnol. Lett., 30, 1753-1758.
[Zafar 2012a] Zafar, M.N.; Beden, N.; Leech, D.; Sygmund, C.; Ludwig, R.; Gorton, L. Characterization of different FAD-dependent glucose dehydrogenases for possible use in glucose-based biosensors and biofuel cells (2012), Anal. Bioanal. Chem., 402, 2069-2077.
[Sygmund 2011b] Sygmund, C.; Klausberger, M.; Felice, A.K.; Ludwig, R. Reduction of quinones and phenoxy radicals by extracellular glucose dehydrogenase from Glomerella cingulata suggests a role in plant pathogenicity (2011), Microbiology, 157, 3203-3212.
[Ozawa 2017a] Ozawa, K.; Iwasa, H.; Sasaki, N.; Kinoshita, N.; Hiratsuka, A.; Yokoyama, K. Identification and characterization of thermostable glucose dehydrogenases from thermophilic filamentous fungi (2017), Appl. Microbiol. Biotechnol., 101, 173-183.
[Sode 2017] Sode, K.; Loew, N.; Ohnishi, Y.; Tsuruta, H.; Mori, K.; Kojima, K.; Tsugawa, W.; LaBelle, J.T.; Klonoff, D.C. Novel fungal FAD glucose dehydrogenase derived from Aspergillus niger for glucose enzyme sensor strips (2017), Biosens. Bioelectron., 87, 305-311.
[Iwasa 2016] Iwasa, H.; Ozawa, K.; Sasaki, N.; Kinoshita, N.; Hiratsuka, A.; Yokoyama, K. Thermostable FAD-dependent glucose dehydrogenases from thermophilic filamentous fungus Thermoascus aurantiacus (2016), Electrochemistry, 84, 342-348.
[Satake 2015] Satake, R.; Ichiyanagi, A.; Ichikawa, K.; Hirokawa, K.; Araki, Y.; Yoshimura, T.; Gomi, K. Novel glucose dehydrogenase from Mucor prainii: Purification, characterization, molecular cloning and gene expression in Aspergillus sojae (2015), J. Biosci. Bioeng., 120, 498-503.
[Yang 2014] Yang, Y.; Huang, L.; Wang, J.; Wang, X.; Xu, Z. Efficient expression, purification, and characterization of a novel FAD-dependent glucose dehydrogenase from Aspergillus terreus in Pichia pastoris (2014), J. Microbiol. Biotechnol., 24, 1516-1524.
[Yoshida 2015] Yoshida, H.; Sakai, G.; Mori, K.; Kojima, K.; Kamitori, S.; Sode, K. Structural analysis of fungus-derived FAD glucose dehydrogenase (2015), Sci. Rep., 5, 13498.
[Ozawa 2017b] Ozawa, K.; Iwasa, H.; Sasaki, N.; Kinoshita, N.; Hiratsuka, A.; Yokoyama, K. Identification and characterization of thermostable glucose dehydrogenases from thermophilic filamentous fungi (2017), Appl. Microbiol. Biotechnol., 101, 173-183 .
[Blanchard 2019] Blanchard, P.; Buzzetti, P.; Davies, B.; Nedellec, Y.; Girotto, E.; Gross, A.; Le Goff, A.; Nishina, Y.; Cosnier, S.; Holzinger, M. Electrosynthesis of pyrenediones on carbon nanotube electrodes for efficient electron transfer with FAD-dependent glucose dehydrogenase in biofuel cell anodes (2019), ChemElectroChem, 6, 5242-5247 .
[Cohen 2021] Cohen, R.; Cohen, Y.; Mukha, D.; Yehezkeli, O. Oxygen insensitive amperometric glucose biosensor based on FAD dependent glucose dehydrogenase co-entrapped with DCPIP or DCNQ in a polydopamine layer (2021), Electrochim. Acta, 367, 137477 .
[Milton 2017] Milton, R. FAD-dependent glucose dehydrogenase immobilization and mediation within a Naphthoquinone redox polymer (2017), Methods Mol. Biol., 1504, 193-202 .